Type: protein
Organism: Homo sapiens

Curated causal relations that act on it:
1. MAPKAPK2 (MAP kinase-activated protein kinase 2) up-regulates the activity of [this protein] by phosphorylation at Ser84 (VELKRAVsREDSARP).
  Evidence (PMID 12456657; Mus musculus, macrophage): MAPKAP-K2 phosphorylated hnRNP A0 at Ser84 in vitro and this residue became phosphorylated in LPS-stimulated cells. The simplest explanation for these findings is that the phosphorylation of hnRNP A0 at Ser84 by MAPKAP-K2 enhances binding to the AREs of these mRNAs or allows hnRNP A0 to displace another protein(s) from the AREs.

Regulated entity: HNRNPA0
Identifier: Q13151
Protein name: Heterogeneous nuclear ribonucleoprotein A0